Decreased,  plasma 11-ketotestosterone level leads to Impaired, Spermatogenesis
Key event relationship 2076, AOP-Wiki
Upstream event: Decreased,  plasma 11-ketotestosterone level
Downstream event: Impaired, Spermatogenesis

Taxa (evidence): teleost fish (high)
Life stages: Adult, reproductively mature (high)
Sex: Male (high)

Part of:
- PPARalpha Agonism Leading to Decreased Viable Offspring via Decreased 11-Ketotestosterone (AOP 323)
- Inhibition of 11β-Hydroxysteroid Dehydrogenase leading to decreased population trajectory (AOP 348)

Description:
Androgens are critical for maintaining the normal male reproductive system (Tang, H., et al. 2018). Of these androgens, 11-KT has been identified as the most important in teleost fish (Borg, B. 1994). 11-KT is produced by the cyp11c1 encoded enzyme, 11ß-hydroxylase (Zheng, et al. 2020). 11-KT has been shown to bind to the androgen receptor with similar affinity as testosterone in zebrafish (Jorgensen, et al. 2007). It is well documented that 11-KT is involved in spermatogenesis, spermiation, male secondary sexual characteristics, and breeding behaviors (Geraudie, P. et al. 2010; Amer, M.A. et al. 2001). 11-KT is needed for the inducement of spermatogenesis and sperm production in teleost fish, with 10 ng/ml 11-KT being sufficient to induce full spermatogenesis in the Japanese eel (Miura, C. and T. Miura 2011). The mechanism through which 11-KT induces spermatogenesis is believed to be via activation of Sertoli cells and activin B (Miura et al. 2011; Miura et al. 2001; Sales, C.F., et al. 2020; Cavaco J.E.B., et al. 1998). 11-KT is not responsible for the acquisition of sperm motility in salmonids (Miura, et al. 1992).

Weight of evidence:
Table 2. Effect of either 11-ketotestosterone (11-KT) treatment or increased testicular production/plasma concentrations of 11-KT on spermatogenesis.
Species | Experimental design | 11-KT treatment or response | Spermatogenesis effect | 11-KT (+) 1 | Spermatogenesis (+) 1 | Citation
Senegalese sole (Solea senegalensis) | Treated with saline (control) or with 50 μg/kg GnRHa, with or without another implant containing 2 or 7 mg/kg 11-ketoandrostenedione for 28 days | Fish treated with GnRHa + OA saw increased 11-KT levels compared to control and GnRHa alone | Fish treated with GnRHa + OA saw lower number of spermatogonia and spermatocytes and a higher number of spermatids than those of GnRHa or control | Yes | Yes | Agulleiro, M.J., et al. 2007
Japanese huchen (Hucho perryi) | Incubated immature testis fragments | 10 ng/ml for 15 days | BrdU (proliferation marker) index reached 34.5% ± 1.7%; percentage of late type B spermatogonia reached about 7.5% compared to 0% in control | Yes | Yes | Amer, M.A. et al. 2001
African catfish (Clarias gariepinus) | Juvenile male catfish implanted with pellets containing 30 μg/g body weight of 11-KT | 30 μg/g body weight of 11-KT; plasma 11-KT levels reached 8.3 ± 0.6 ng/ml after 2 weeks | GSI increased compared to control; testicular stage 1 (contain spermatogonia only) and 2 (contain spermatogonia and spermatocytes) increased from about 90% stage 1 and 10% stage 2 in end control to about 25% stage 1 and 75% stage 2 | Yes | Yes | Cavaco, J.E.B. et al. 2001
African catfish (Clarias gariepinus) | Male catfish at beginning of spermatogenesis implanted with pellets containing 30 μg/g body weight of 11-KT | Plasma 11-KT levels reached 6.1 ± 0.8 ng/ml after 2 weeks | Testicular stages changed from about 65% stage 1 and 35% stage 2 in the end control to about 65% stage 2 and 35% stage 3 (contain spermatogonia, spermatocytes and spermatids) | Yes | Yes | Cavaco J.E.B., et al. 1998
Male catfish at beginning of spermatogenesis implanted with pellets containing 30 μg/g body weight of 11β-hydroxyandrostenedione | Plasma 11-KT levels reached 7.3 ± 0.7 ng/ml after 2 weeks | Testicular stages changed from about 65% stage 1 and 35% stage 2 in the end control to about 55% stage 2 and 40% stage 3 | Yes | Yes
Male catfish at beginning of spermatogenesis implanted with pellets containing 30 μg/g body weight of androstenetrione | Plasma 11-KT levels reached 2.4 ± 0.3 ng/ml after 2 weeks | Testicular stages changed from about 65% stage 1 and 35% stage 2 in the end control to about 50% stage 2 and 50% stage 3 | Yes | Yes
Atlantic salmon (Salmo salar) | Immature fish injected with 25 μg adrenosterone/g of body weight | After 7 and 14 days, 11-KT plasma levels significantly increased compared to control (7 days post-treatment were higher) | 5-fold higher number of type A differentiated spermatogonia than control fish after 14 days (7-day samples lost - no data) | Yes | Yes | Melo, M.C. et al. 2015
Japanese eel (Anguilla japonica) | Immature testes were removed and cultured in medium with varying levels of 11-KT | 0.01 ng/ml 11-KT for 15 days | No effect | Yes | No | Miura, T., et al. 1991
0.1 ng/ml 11-KT for 15 days | No effect | Yes | No
1 ng/ml 11-KT for 15 days | No effect | Yes | No
10 ng/ml 11-KT for 15 days | Mitosis occurred in 50-60% of cysts (as effective as 100 ng/ml 11-KT treatment) | Yes | Yes
100 ng/ml 11-KT for 15 days | Mitosis occurred in 50-60% of cysts (as effective as 10 ng/ml 11-KT treatment) | Yes | Yes
Japanese eel (Anguilla japonica) | Immature testis fragments cultured in media with 11-KT for up to 36 days | 10 ng/ml of 11-KT for 9 days | Began mitotic division; produced late-type B spermatogonia | Yes | Yes | Miura, T., et al. 1991
10 ng/ml of 11-KT for 18 days | Produced zygotene spermatocytes from meiotic prophase | Yes | Yes
10 ng/ml of 11-KT for 21 days | Spermatids and spermatozoa observed | Yes | Yes
10 ng/ml of 11-KT for 36 days | All stages of germ cells present | Yes | Yes
Chub mackerel (Scomber japonicus) | Peptide mix containing synthetic peptides corresponding to chub mackerel Kiss1-15 at a final concentration of 250 ng/g fish were injected 3 times at 2-week interval (immature adult) | Treated fish showed significantly higher 11-KT levels | Significantly higher levels of spermatids and spermatozoa | Yes | Yes | Selvaraj, S., et al. 2013
Japanese eel (Anguilla japonica) | Testicular fragment treated with 0.01 ng/ml cortisol | No significant change in 11-KT production compared to control | Nonsignificant increase in BrdU Index compared to control | No | No | Ozaki, Y., et al. 2006
Testicular fragment treated with 0.1 ng/ml cortisol | No significant change in 11-KT production compared to control | Significant increase in BrdU Index compared to control | No | Yes
Testicular fragment t treated with 1 ng/ml cortisol | Nonsignificant, slight increase in 11-KT production compared to control | Significant increase in BrdU Index compared to control | No | Yes
Testicular fragment treated with 10 ng/ml cortisol | Nonsignificant increase in 11-KT production compared to control | Significant increase in BrdU Index compared to control | No | Yes
Testicular fragment treated with 100 ng/ml cortisol | Significant increase in 11-KT production compared to control | Significant increase in BrdU Index compared to control | Yes | Yes
Zebrafish (Danio rerio) | cyp11c1 knockout rescue via 11-ketoandrostenedione (11-KA) treatment | 100 nM 11-KA for 4 hours per day for 10 days | Promoted the juvenile ovary-to-testis transition; genes associated with Leydig cell development/function restored; increased sperm volume | Yes | Yes | Zhang, Q., et al. 2020
1 (+) represents an effect on the key event has been established.

Biological plausibility:
It is well known that 11-KT is a critical androgen for proper male reproduction in teleost fish. The males' primary reproductive role is to fertilize the oocytes.
Seasonal changes in 11-KT are correlated with cyclic spermatogenesis events in teleosts (Basak, R., et al. 2016). In many teleost fish, 11-KT levels peak at spawning (see Table 1 below).
11-KT is proposed to induce spermatogenesis via the activation of Sertoli cells, which in turn regulates factors including activin B (Miura et al. 2011; Miura et al. 2001). Activin B stimulates spermatogonial proliferation (Sales, C.F., et al. 2020; Cavaco J.E.B., et al. 1998).
Zhang et al. (2020) showed that zebrafish with cyp11c1 knockout have reduced 11-KT levels, smaller genitalia, inability naturally mate, defective Leydig and Sertoli cells, and insufficient spermatogenesis. This is corrected by treatment of 100 nM 11-KA (which is converted to 11-KT in vivo) for 4 hours per day for 10 days. This shows that spermatogenesis was arrested due to insufficient 11-KT levels.
Table 1. Plasma concentrations of 11-KT peak during spawning and decline shortly after in a variety of species.
Species | Scientific name | Reproductive strategy 1 | Citation
Japanese huchen | Hucho perryi | Single | Amer et al., 2001
Bester | Huso huso L. female x Acipenser ruthenus L. male | Single | Amiri et al., 1996
Spotted snakehead | Channa punctatus | Multiple | Basak et al., 2016
Chanchita | Cichlasoma dimerus | Multiple | Birba et al., 2015
Largemouth bass | Micropterus salmoides salmoides | Multiple | Brown et al., 2019
Chinook salmon | Oncorhynchus tshawytscha | Single | Campbell et al., 2003
Gilthead seabream | Sparus aurata L. | Multiple | Chaves-Pozo et al., 2008
Mummichog | Fundulus heteroclitus | Multiple | Cochran, 1987
Eastern Mosquitofish | Gambusia holbrooki | Multiple | Edwards et al., 2013
Rainbow trout | Salmo gairdneri | Single | Fostier et al., 1984
Senegalese sole | Solea senegalensis | Multiple | García-López et al., 2006
Roach | Rutilus rutilus | Multiple | Geraudine et al., 2010
Sterlet | Acipenser ruthenus | Single | Golpour et al., 2017
Sablefish | Anoplopoma fimbria | Multiple | Guzmán et al., 2018
Brook trout | Salvelinus fontinalis | Single | de Montgolfier et al., 2009
Brill | Scophthalmus rhombus L. | Multiple | Hachero-Cruzado et al., 2012
Three-spined stickleback | Gasterosteus aculeatus | Multiple | Hellqvist et al., 2006
Red-spotted grouper | Epinephelus akaara | Multiple | Li et al., 2007
Japanese dace | Tribolodon hakonesis | Multiple | Ma et al., 2005
Walleye | Stizostedion vitreum | Single | Malison et al., 1994
Florida gar | Lepisosteus platyrhincus | Multiple | Orlando et al., 2003
Chum Salmon | Oncorhynchus keta | Single | Onuma et al., 2009
Hornyhead Turbot | Pleuronichthys verticalis | Multiple | Reyes et al., 2012
Golden mahseer | Tor putitora | Multiple | Shahi et al., 2015
Plainfin midshipman | Porichthys notatus | Single | Sisneros et al., 2004
Amago salmon | Oncorhynchus rhodurus | Single | Ueda et al., 1983; Sakai et al., 1989
Atlantic halibut | Hippoglossus hippoglossus L. | Multiple | Weltzien et al., 200
1 Defined as single spawning species (spawn once/year) or multiple spawning species (spawn multiple clutches of eggs per reproductive period).

Empirical evidence:
In African catfish, 11-ketotestosterone, but not testosterone, stimulated spermatogenesis (Cavaco et al., 2001)
Juvenile atlantic salmon injected with adrenosterone, which is converted to 11KT, show increased 11KT in their plasma and increased differentiation of spermatogonia (Melo et al., 2015)
Nile tilapia lacking cyp11c1 show dramatically reduced 11KT levels and delayed spermatogenesis. Spermatogenesis is rescued by 11KT supplementation. Without 11KT supplementation, spermatogenesis occurred later with fewer viable sperm (Zheng et al., 2020)
Injection of female honeycomb grouper, a protogynous hermaphroditic fish, with 11KT induces a female-to-male sex change and stimulates spermatogenesis (Bhandari et al., 2006)
In nile tilapia the absence of functional eukaryotic elongation factor 1 alpha (eEF1A) causes infertility and arrest of spermatogenesis. Heterozygous mutation causes significantly reduced 11KT and abnormal spermiogenesis (Chen et al., 2017)
Dose concordance
Increases in 11-KT levels correspond with increases in spermatogenesis in multiple studies (see Table 2 above). Melo et al. (2015) showed that treatment of adrenosterone - or OA - (which is converted to 11-KT in vivo) increases 11-KT levels, and this sustained increase induces spermatogonial differentiation.
Decreases in 11-KT levels correspond with decreases in spermatogenesis in multiple studies (see Table 3 above). Liu, Z.H., et al. (2018) showed that exposure to 10 ng/L DES for 28 days significantly decreases 11-KT levels and disrupts spermatogenesis. Additionally, exposure to 100 ng/L DES for 28 days has further negative effects on 11-KT levels and spermatogenesis.
Temporal concordance
11-KT peaks at spawning in a number of teleost fish (see Table 1 above).
Melo et a. (2015) showed treatment with adrenosterone (OA) caused an increase in 11-KT levels, which sustained through 7 days after treatment and (to a lesser extent) 14 days after treatment. Type A differentiated spermatogonial numbers also increased 14 days after treatment. There was no spermatogenesis data for 7 days after treatment, due to the samples being lost.
A study by de Waal et al. (2009) showed treatment with 10 nM E2 for 6 and 21 days resulted in decreased 11-KT levels and decreased spermatogonial proliferation. The 21 day treatment saw more spermatogonial arrest than the 6 day treatment.
Table 3. Effect of either decreased plasma concentration or testicular production of 11-ketotestosterone (11-KT) on spermatogenesis.
Species | Experimental design | 11-KT treatment or response | Spermatogenesis effect | 11-KT (─) 1 | Spermatogenesis (─) 1 | Citation
Guinean tilapia (Tilapia guineensis) | Fish from multiple sites contaminated with pesticides were studied | Levels significantly lower in contaminated sites | Amounts of spermatids and spermatozoa were decreased in contaminated sites | Yes | Yes | Agbohessi, P.T., et al. 2015
African catfish (Clarias gariepinus) | | Levels significantly lower in contaminated sites; larger change than in Guinean tilapia | Amounts of spermatozoa were decreased in contaminated sites | Yes | Yes
Nile tilapia (Oreochromis niloticus) | Heterozygous mutation of eEF1A1b (eEF1A1b+/−) via CRISPR/Cas9 | Significantly decreased serum 11-KT at 90 and 180 days after hatch (dah) | Absence of spermatocytes at 90 dah, and decreased number of spermatocytes, spermatids and spermatozoa at 180 dah | Yes | Yes | Chen, J. et al. 2017
Zebrafish (Danio rerio) | Adult fish exposed to 10 nM 17β-estradiol (E2) via water for 6 days | Significantly decreased ex vivo testicular production; 6 day exposure to 10 nM E2 | Type B spermatogonia, primary spermatocytes, and secondary spermatocytes decreased to 54-60% of control levels | Yes | Yes | de Waal et al. 2009
Adult fish exposed to 10 nM E2 via water for 21 days | Significantly decreased ex vivo testicular production; 6 day exposure to 10 nM E2 | Type B spermatogonia, primary and secondary spermatocytes, and spermatids significantly decreased further (e.g, spermatids to 19% of control) | Yes | Yes
Goldfish (Carassius auratus) | Mature fish exposed for 30 days to 100 μg/L anti-androgen vinclozolin (VZ) water | Increase in 11-KT level (compared to control) | Nonsignificant decrease (compared to control) in sperm volume, motility, and velocity | No | No | Hatef, A. et al. 2012
Mature fish exposed for 30 days to 400 μg/L anti-androgen vinclozolin (VZ) water | No significant change in 11-KT level (compared to control) | Nonsignificant decrease (compared to control) in sperm volume, motility and velocity; spermatozoa without flagella or with damaged flagella were observed | No | Yes
Mature fish exposed for 30 days to 800 μg/L anti-androgen vinclozolin (VZ) water | Decrease in 11-KT level (compared to control); similar level to E2 negative control | Significant decrease (compared to control) in sperm volume, motility, and velocity; spermatozoa without flagella or with damaged flagella were observed | Yes | Yes
Yellow catfish (Pelteobagrus fulvidraco) | Juvenile fish exposed to 10 ng/L DES for 28 days via water | Plasma levels lightly (but significantly) decreased compared to control | Loss of spermatids; presence of several lacunas | Yes | Yes | Liu, Z.H., et al. 2018
Juvenile fish exposed to 100 ng/L DES for 28 days via water | Plasma levels lightly (but significantly) decreased compared to control | Loss of spermatids; more lacunae than 10 ng/L exposure | Yes | Yes
Nile tilapia (Oreochromis niloticus) | Sexually mature males exposed via water to 200 ng/L diuron for 25 days | No significant change compared to control | No change to seminiferous tubules, and no change to spermatid or spermatozoa numbers | No | No | Pereira, T.S., et al. 2015
Sexually mature males exposed to 200 ng/L DCA (diuron metabolite) for 25 days | Significant decrease of 11% compared to control | Seminiferous tubules reduced about 60% and spermatid and spermatozoa amounts decreased by about 10% compared to control | Yes | Yes
Sexually mature males exposed to 200 ng/L DCPU (diuron metabolite) for 25 days | Significant decrease of 11% compared to control | Seminiferous tubules reduced about 60% and spermatid and spermatozoa amounts decreased by about 10% compared to control | Yes | Yes
Sexually mature males exposed to 200 ng/L DCPMU (diuron metabolite) for 25 days | Significant decrease of 11% compared to control | Seminiferous tubules reduced about 60% and spermatid and spermatozoa amounts decreased by about 10% compared to control | Yes | Yes
Nile tilapia (Oreochromis niloticus) | Adult males; starvation for 7 days | Significant reduction in plasma 11-KTcompared to control | Significant decrease in number of spermatocytes and spermatozoa | Yes | Yes | Sales, C.F., et al. 2020
Adult males; starvation for 14 days | Significant reduction in plasma 11-KT compared to control | Significant decrease in number of spermatocytes and spermatozoa | Yes | Yes
Adult males; starvation for 21 days | Significant reduction in plasma 11-KT compared to control | Significant decrease in number of spermatocytes and spermatozoa; significant decrease type A undifferentiated and differentiated spermatogonia | Yes | Yes
Adult males; starvation for 28 days | Significant reduction in plasma 11-KT compared to other starvation durations | Significant decrease in number of spermatocytes and spermatozoa; significant decrease type A undifferentiated and differentiated spermatogonia | Yes | Yes
Zebrafish (Danio rerio) | Androgen receptor (ar) knockout | Significantly decreased in adult whole-body homogenate | Significant decrease in number of germ cells, most of which were stopped at early stages of development; some spermatozoon found | Yes | Yes | Tang, H., et al. 2018
Zebrafish (Danio rerio) | Bezafibrate (BZF) administered orally to adult males at 1.7 mg BZF/g food for 21 days | Non-significant decrease compared to control | Did not report results | No | n/a | Velasco-Santamaría, Y.M., et al. 2011
Bezafibrate (BZF) administered orally to adult males at 33 mg BZF/g food for 21 days | Non-significant decrease compared to control | Did not report results | No | n/a
Bezafibrate (BZF) administered orally to adult males at 70 mg BZF/g food for 21 days | Significant decrease compared to control | Testicular degeneration; increased syncytia and spermatocytes | Yes | Yes
Zebrafish (Danio rerio) | Adult males exposed for 30 days to 100 ng/L DES (estrogen) via water | Plasma levels decreased 3-fold | Adverse effect on testicular development and spermatogenesis; sperm concentration decreased 3-fold | Yes | Yes | Yin, P. et al. 2017
Adult males exposed for 30 days to 300 μg/L FLU (anti-androgen) | Plasma levels decreased 2-fold | Adverse effect on testicular development and spermatogenesis; sperm concentration decreased 3-fold | Yes | Yes
Adult males exposed for 30 days to combo of 100 ng/L DES and 300 μg/L FLU | Plasma levels decreased 6-fold | Adverse effect on testicular development and spermatogenesis; sperm concentration decreased 4-fold | Yes | Yes
Zebrafish (Danio rerio) | Mettl3 mutation | Serum concentration significantly decreased | Little or no mature sperm; 24.4% spermatogonia, 56.1% spermatocytes, and 10.4% spermatozoa (compared to 7.5%, 26.7%, and 50.1% in wild type) | Yes | Yes | Xia, H. et al. 2018
Zebrafish (Danio rerio) | cyp11c1 knockout via CRISPR/Cas9 (homozygous mutation) | Significantly decreased levels | Insufficient spermatogenesis, but not completely blocked; sperm volume significantly decreased | Yes | Yes | Zhang, Q., et al. 2020
1 (─) represents an effect on the key event has been established.

Uncertainties and inconsistencies:
In a study by Hatef, A. et al. (2012), treatment with the anti-androgen vinclozolin at 100 μg/L saw an increase in 11-KT levels with no significant change to spermatogenesis. This is consistent with other studies provided. Additionally, treatment at 400 μg/L saw no significant change in 11-KT levels with a decrease in spermatogenesis (although this decrease may not be statistically significant). The reason for these increases in 11-KT remains unknown; however, it is hypothesized that it is due to competitive androgen receptor binding.
Ozaki et al. (2006) showed that treatment with 100 ng/ml of cortisol significantly increased 11-KT levels. However, the less concentrated doses only saw non-significant increases in 11-KT with significant increases in spermatogenesis observed in all but the lowest dose. Despite this, Ozaki et al. make the generalization that cortisol treatment increased 11-KT and, in turn, spermatogenesis.
The study by Runnalls et al. (2007) saw treatment with Clofibric acid caused no significant changes to 11-KT levels, but that the levels did appear lower. Additionally, these treatments saw no significant effect on sperm number, but did see a significant increase in the number of non-viable sperm.
In a study by Zhang, Q., et al. (2020), cyp11c1 knockout did not completely block spermatogenesis. Zhang et al. explain this could be due to other androgens (11β-hydroxyandrostenedione and testosterone) compensating for the reduction in 11-KT, as they can both bind to the androgen receptor to influence downstream signaling.

Response-response relationship:
Decreases in 11-KT levels were also seen with decreases in spermatogenesis in several studies (see table above).
10 ng/ml of 11-KT has been shown to be needed to induce full spermatogenesis in Japanese eel (Amer, M.A. et al. 2001; Miura, C. et al. 2011).

Taxonomic applicability:
Taxonomic:
11-KT is the main androgen in teleost fish (Borg, B. 1994).
Sex Applicability:
11-KT is present in both male and female fish; however, spermatogenesis is a male-specific process.
Life Stage Applicability:
Spermatogenesis is observable in male fish that have reached the reproductive stage.

References:
Agbohessi, P.T., Imorou Toko I., Ouédraogo, A., Jauniaux, T., Mandiki, S.N., & Kestemont, P. (2014). Assessment of the health status of wild fish inhabiting a cotton basin heavily impacted by pesticides in Benin (West Africa). Science of the Total Environment, 506-507, 567-584. https://doi.org/10.1016/j.scitotenv.2014.11.047
Agulleiro, M.J., Scott, A.P., Duncan, N., Mylonas, C.C., & Cerdà, J. (2007). Treatment of GnRHa-implanted Senegalese sole (Solea senegalensis) with 11-ketoandrostenedione stimulates spermatogenesis and increases sperm motility. Comparative Biochemistry and Physiology Part A: Molecular and Integrative Physiology, 147(4), 885-92. https://doi.org/10.1016/j.cbpa.2007.02.008
Amer, M.A., Miura, T., Miura, C., & Yamauchi, K. (2001). Involvement of Sex Steroid Hormones in the Early Stages of Spermatogenesis in Japanese Huchen (Hucho perryi ). Biology of Reproduction, 65(4), 1057–1066. https://doi.org/10.1095/biolreprod65.4.1057
Amiri, B.M., Maebayashi, M., Adachi, S., & Yamauchi, K. (1996). Testicular development and serum sex steroid profiles during the annual sexual cycle of the male sturgeon hybrid the bester. Journal of Fish Biology, 48(6), 1039-1050. https://doi.org/10.1111/j.1095-8649.1996.tb01802.x
Aoki, K.A., Harris, C.A., Katsiadaki, I., & Sumpter, J.P. (2011). Evidence suggesting that di-n-butyl phthalate has antiandrogenic effects in fish. Environmental Toxicology and Chemistry, 30(6), 1338-1345. https://doi.org/10.1002/etc.502
Baatrup, E. & Junge, M. (2001). Antiandrogenic pesticides disrupt sexual characteristics in the adult male guppy Poecilia reticulata. Environmental Health Perspectives, 109(10), 1063-70. DOI: 10.1289/ehp.011091063
Basak, R., Roy, A. & Rai, U. (2016). Seasonality of reproduction in male spotted murrel Channa punctatus: correlation of environmental variables and plasma sex steroids with histological changes in testis. Fish Physiology and Biochemistry, 42(5), 1249-1258. https://doi.org/10.1007/s10695-016-0214-6
Berglund, I., Antonopoulou, E., Mayer, I., & Borg, B. (1995). Stimulatory and inhibitory effects of testosterone on testes in Atlantic salmon male parr. Journal of Fish Biology, 47(4), 586-598. https://doi.org/10.1111/j.1095-8649.1995.tb01925.x
Bhandari, R.K., Alam, M.A., Soyano, K., & Nakamura, M. (2006). Induction of female-to-male sex change in the honeycomb grouper (Epinephelus merra) by 11-ketotestosterone treatments. Zoological Science, 23(1), 65-69. https://doi.org/10.2108/zsj.23.65
Birba, A., Ramallo, M.R., Nostro, F.L., Moreira, R.G., & Pandolfi, M. (2015). Reproductive and parental care physiology of Cichlasoma dimerus males. General and Comparative Endocrinology, 15, 193-200. https://doi.org/10.1016/j.ygcen.2015.02.004
Borg, B. (1994). Androgens in teleost fishes. Comparative Biochemistry and Physiology Part C: Pharmacology, Toxicology, and Endocrinology, 109(3), 219-245. https://doi.org/10.1016/0742-8413(94)00063-G
Brown, M.L., Kasiga, T., Spengler, D.E., & Clapper, J.A. (2019). Reproductive cycle of northern largemouth bass Micropterus salmoides salmoides. Journal of Experimental Zoology Part A: Ecological and Integrative Physiology, 331(10), 540-551. https://doi.org/10.1002/jez.2323
Campbell, B., Dickey, J.T., & Swanson, P. (2003). Endocrine changes during onset of puberty in male spring Chinook salmon, Oncorhynchus tshawytscha. Biology of Reproduction, 69(6), 2109-2117. https://doi.org/10.1095/biolreprod.103.020560
Cavaco, J.E.B., Bogerd, J., Goos, H., & Schulz, R.W. (2001). Testosterone inhibits 11-ketotestosterone-induced spermatogenesis in African catfish (Clarias gariepinus). Biology of Reproduction, 65(6), 1807-1812. https://doi.org/10.1095/biolreprod65.6.1807
Cavaco, J.E.B., Vilrokx, C., Trudeau, V.L., Schulz, R.W., & Goos, H.J.T. (1998). Sex steroids and the initiation of puberty in male African catfish, Clarias gariepinus. American Journal of Physiology, 275(6), 1793-1802. https://doi.org/10.1152/ajpregu.1998.275.6.R1793
Chauvigné, F., Parhi, J., Ollé, J., & Cerdà, J. (2017). Dual estrogenic regulation of the nuclear progestin receptor and spermatogonial renewal during gilthead seabream (Sparus aurata) spermatogenesis. Comparative Biochemistry and Physiology Part A: Molecular and Integrative Physiology, 206, 36-46. https://doi.org/10.1016/j.cbpa.2017.01.008
Chaves-Pozo, E., Arjona, F.J., García-López, A., García-Alcázar, A., Meseguer, J., & García-Ayala A. (2008). Sex steroids and metabolic parameter levels in a seasonal breeding fish (Sparus aurata L.). General and Comparative Endocrinology, 156(3), 531-536. https://doi.org/10.1016/j.ygcen.2008.03.004
Chen, J., Jiang, D., Tan, D., Fan, Z., Wei, Y., Li, M., & Wang, D. (2017). Heterozygous mutation of eEF1A1b resulted in spermatogenesis arrest and infertility in male tilapia, Oreochromis niloticus. Scientific Reports, 7, 43733. https://doi.org/10.1038/srep43733
Cochran, R.C. (1987). Serum androgens during the annual reproductive cycle of the male mummichog, Fundulus heteroclitus. General and Comparative Endocrinology, 65(1), 141-148. https://doi.org/10.1016/0016-6480(87)90233-4
de Montgolfier, B., Faye, A., Audet, C., & Cyr, D.G. (2009). Seasonal variations in testicular connexin levels and their regulation in the brook trout, Salvelinus fontinalis. General and Comparative Endocrinology, 162(3), 276-285. https://doi.org/10.1016/j.ygcen.2009.03.025
de Waal, P.P., Leal, M.C., García-López, A., Liarte, S., de Jonge, H., Hinfray, N., Brion, F., Schulz, R.W., & Bogerd, J. (2009). Oestrogen-induced androgen insufficiency results in a reduction of proliferation and differentiation of spermatogonia in the zebrafish testis. Journal of Endocrinology, 202(2), 287-97. https://doi.org/10.1677/JOE-09-0050
Delvin, R.H. & Nagahama, Y. (2002). Sex determination and sex differentiation in fish: an overview of genetic, physiological, and environmental influences. Aquaculture, 208(3-4), 191-364. https://doi.org/10.1016/S0044-8486(02)00057-1
Edwards, T.M., Miller, H.D., Toft, G., & Guillette, L.J. Jr. (2013). Seasonal reproduction of male Gambusia holbrooki (eastern mosquitofish) from two Florida lakes. Fish Physiology and Biochemistry, 39(5), 1165-1180. https://doi.org/10.1007/s10695-013-9772-z
Fostier, A., Billard, R., & Breton, B. (1984). Plasma 11-oxotestosterone and gonadotrophin in relation to the arrest of spermiation in rainbow trout (Salmo gairdneri). General and Comparative Endocrinology, 54(3), 378–381. DOI: 10.1016/0016-6480(84)90150-3
Fostier, A., Billard, R., & Breton, B. (1984). Plasma 11-oxotestosterone and gonadotrophin in relation to the arrest of spermiation in rainbow trout (Salmo gairdneri). General and Comparative Endocrinology, 54(3), 378-381. DOI: 10.1016/0016-6480(84)90150-3
García-López, A., Fernández-Pasquier, V., Couto, E., Canario, A.V., Sarasquete, C., & Martínez-Rodríguez, G. (2006). Testicular development and plasma sex steroid levels in cultured male Senegalese sole Solea senegalensis Kaup. General and Comparative Endocrinology, 147(3), 343-351. https://doi.org/10.1016/j.ygcen.2006.02.003
Geraudie, P., Gerbron, M., & Minier, C. (2010). Seasonal variations and alterations of sex steroid levels during the reproductive cycle of male roach (Rutilus rutilus). Marine Environmental Research, 69(S1), S53-S55. https://doi.org/10.1016/j.marenvres.2009.11.008
Golpour, A., Broquard, C., Milla, S., Dadras, H., Baloch, A.R., Saito, T., & Pšenička, M. (2017). Gonad histology and serum 11-KT profile during the annual reproductive cycle in sterlet sturgeon adult males, Acipenser ruthenus. Reproduction in Domestic Animals, 52(2), 319-326. https://doi.org/10.1111/rda.12911
Golshan, M. & Alavi, S.M.H. (2019). Androgen signaling in male fishes: Examples of anti-androgenic chemicals that cause reproductive disorders. Theriogenology, 139, 58-71. https://doi.org/10.1016/j.theriogenology.2019.07.020
Golshan, M. & Alvai S.M.H. (2019). Androgen signaling in male fishes: Examples of anti-androgenic chemicals that cause reproductive disorders. Theriogenology, 139, 58-71. https://doi.org/10.1016/j.theriogenology.2019.07.020
Guzmán, J.M., Luckenbach, J.A., da Silva, D.A.M., Hayman, E.S., Ylitalo, G.M., Goetz, F.W., & Swanson, P. (2018). Seasonal variation of pituitary gonadotropin subunit, brain-type aromatase and sex steroid receptor mRNAs, and plasma steroids during gametogenesis in wild sablefish. Comparative Biochemistry and Physiology Part A: Molecular Integrated Physiology, 219-220, 48-57. https://doi.org/10.1016/j.cbpa.2018.02.010.
Hachero-Cruzado, I., Forniés, A., Herrera, M., Mancera, J.M., & Martínez-Rodríguez, G. (2012). Sperm production and quality in Brill scophthalmus rhombus L.: Relation to circulating sex steroid levels. Fish Physiology and Biochemistry, 39(2), 215-220. https://doi.org/10.1007/s10695-012-9692-3
Hatef, A., Alavi, S.M.H., Milla, S., Křišťan, J., Golshan, M., Fontaine, P., & Linhart, O. (2012). Anti-androgen vinclozolin impairs sperm quality and steroidogenesis in goldfish. Aquatic Toxicology, 122-123, 181-187. https://doi.org/10.1016/j.aquatox.2012.06.009.
Hellqvist, A., Schmitz, M., Mayer, I., & Borg, B. (2006). Seasonal changes in expression of LH-beta and FSH-beta in male and female three-spined stickleback, Gasterosteus aculeatus. General and Comparative Endocrinology, 145(3), 263-269. https://doi.org/10.1016/j.ygcen.2005.09.012
Idler, D.R., Bitners, I.I., & Schmidt, P.J. (1961). 11-KETOTESTOSTERONE: AN ANDROGEN FOR SOCKEYE SALMON. Canadian Journal of Biochemistry and Physiology, 39(11), 1737-1742. https://doi.org/10.1139/o61-191
Jensen, K.M., Kahl, M.D., Makynen, E.A., Korte, J.J., Leino, R.L., Butterworth, B.C., & Ankley, G.T. (2004). Characterization of responses to the antiandrogen flutamide in a short-term reproduction assay with the fathead minnow. Aquatic Toxicology, 70(2), 99-110. https://doi.org/10.1016/j.aquatox.2004.06.012
Jørgensen, A., Andersen, O., Bjerregaard, P., & Rasmussen, L.J. (2007). Identification and characterization of an androgen receptor from zebrafish Danio rerio. Comparative Biochemistry and Physiology Part C: Toxicology & Pharmacology, 146(4), 561-568. https://doi.org/10.1016/j.cbpc.2007.07.002
Kobayashi, Y., Nozu, R., & Nakamura, M. (2011). Role of estrogen in spermatogenesis in initial phase males of the three-spot wrasse (Halichoeres trimaculatus): effect of aromatase inhibitor on the testis. Developmental Dynamics, 240(1), 116-121. https://doi.org/10.1002/dvdy.22507
Li, G.L., Liu, X.C., & Lin, H.R. (2007). Seasonal changes of serum sex steroids concentration and aromatase activity of gonad and brain in red-spotted grouper (Epinephelus akaara). Animal Reproduction Science, 99(1-2), 156-166. https://doi.org/10.1016/j.anireprosci.2006.05.015
Li, M., Liu, X., Dai, S., Xiao, H., Qi, S., Li, Y., Zheng, Q., Jie, M., Cheng, C.H.K., & Wang, D. (2020). Regulation of spermatogenesis and reproductive capacity by Igf3 in tilapia. Cellular and Molecular Life Sciences, 77(23), 4921-4938. https://doi.org/10.1007/s00018-019-03439-0
Liu, Z.H., Chen, Q.L., Chen, Q., Li, F., & Li, Y.W. (2018). Diethylstilbestrol arrested spermatogenesis and somatic growth in the juveniles of yellow catfish (Pelteobagrus fulvidraco), a fish with sexual dimorphic growth. Fish Physiology and Biochemistry, 44(3), 789-803. https://doi.org/10.1007/s10695-018-0469-1
Ma, Y.X., Matsuda, K. & Uchiyama, M. (2005). Seasonal variations in plasma concentrations of sex steroid hormones and vitellogenin in wild male Japanese dace (Triboldon hakonesis) collected from different sites of the Jinzu river basin. Zoological Science, 22(8), 861-868. https://doi.org/10.2108/zsj.22.861
Malison, J.A., Procarione, L.S., Barry, T.P., Kapuscinski, A.R., & Kayes, T.B. (1994). Endocrine and gonadal changes during the annual reproductive cycle of the freshwater teleost,Stizostedion vitreum. Fish Physiology and Biochemistry, 13(6), 473-484. DOI: 10.1007/BF00004330
Manire, C.A., Rasmussen, L.E., & Gross, T.S. (1999). Serum steroid hormones including 11-ketotestosterone, 11-ketoandrostenedione, and dihydroprogesterone in juvenile and adult bonnethead sharks, Sphyrna tiburo. Journal of Experimental Zoology, 284(5), 595-603. https://doi.org/10.1002/(SICI)1097-010X(19991001)284:5<595::AID-JEZ15>3.0.CO;2-6
Melo, M.C., van Dijk, P., Andersson, E., Nilsen, T.O., Fjelldal, P.G., Male, R., Nijenhuis, W., Bogerd, J., de França, L.R., Taranger, G.L., & Schulz R.W. (2015). Androgens directly stimulate spermatogonial differentiation in juvenile Atlantic salmon (Salmo sala). General and Comparative Endocrinology, 211, 52-61. https://doi.org/10.1016/j.ygcen.2014.11.015.
Miura, C. & Miura, T. (2011). Analysis of spermatogenesis using an eel model. Aqua-BioScience Monographs, 4(4), 105-129. doi:10.5047/absm.2011.00404.0105
Miura, C., Kuwahara, R., & Miura, T. (2007). Transfer of spermatogenesis-related cDNAs into eel testis germ-somatic cell coculture pellets by electroporation: methods for analysis of gene function. Molecular Reproduction and Development, 74(4), 420-427. https://doi.org/10.1002/mrd.20653
Miura, C., Takahashi, N., Michino, F., & Miura, T. (2005). The effect of para-nonylphenol on Japanese eel (Anguilla japonica) spermatogenesis in vitro. Aquatic Toxicology, 71(2), 133-141. https://doi.org/10.1016/j.aquatox.2004.10.015
Miura, S., Horiguchi, R., & Nakamura, M. (2008). Immunohistochemical evidence for 11beta-hydroxylase (P45011beta) and androgen production in the gonad during sex differentiation and in adults in the protandrous anemonefish Amphiprion clarkii. Zoological Science, 25(2), 212-219. https://doi.org/10.2108/zsj.25.212
Miura, T. & Miura, C. (2001). Japanese Eel: A Model for Analysis of Spermatogenesis. Zoological Science, 18(8), 1055-1063. https://doi.org/10.2108/zsj.18.1055
Miura, T., Ando, N., Miura, C., & Yamauchi, K. (2002). Comparative studies between in vivo and in vitro spermatogenesis of Japanese eel (Anguilla japonica). Zoological Science, 19(3), 321-329. https://doi.org/10.2108/zsj.19.321
Miura, T., Yamauchi, K., Takahashi, H., & Nagahama, Y. (1991). Hormonal induction of all stages of spermatogenesis in vitro in the male Japanese eel (Anguilla japonica). Proceedings of the National Academy of Sciences of the United States of America, 88(13), 5774–5778. https://doi.org/10.1073/pnas.88.13.5774
Miura, T., Yamauchi, K., Takahashi, H., & Nagahama, Y. (1992). The role of hormones in the acquisition of sperm motility in salmonid fish. Journal of Experimental Biology, 261(3), 359-363. https://doi.org/10.1002/jez.1402610316
Nader, M.R., Miura, T., Ando, N., Miura, C., & Yamauchi, K. (1999). Recombinant Human Insulin-Like Growth Factor I Stimulates All Stages of 11-Ketotestosterone-Induced Spermatogenesis in the Japanese Eel, Anguilla japonica, In Vitro. Biology of Reproduction, 61(4), 944–947. https://doi.org/10.1095/biolreprod61.4.944
Nagahama, Y., Miura, T., & Kobayashi, T. (1994). The onset of spermatogenesis in fish. Ciba Foundation Symposium, 182, 255-267. DOI: 10.1002/9780470514573.ch14
Ohta, T., Miyake, H., Miura, C., Kamei, H., Aida, K., & Miura, T. (2007). Follicle-Stimulating Hormone Induces Spermatogenesis Mediated by Androgen Production in Japanese Eel, Anguilla japonica. Biology of Reproduction, 77(6), 970–977. https://doi.org/10.1095/biolreprod.107.062299
Onuma, T.A., Sato, S., Katsumata, H., Makino, K., Hu, W., Jodo, A., Davis, N.D., Dickey, J.T., Ban, M., Ando, H., Fukuwaka, M., Azumaya, T., Swanson, P., Urano, A. (2009). Activity of the pituitary-gonadal axis is increased prior to the onset of spawning migration of chum salmon. Journal of Experimental Biology, 212(1), 56-70. doi: 10.1242/jeb.021352.
Orlando, E.F., Binczik, G.A., Thomas, P., & Guillette, L.J. Jr. (2003). Reproductive seasonality of the male Florida gar, Lepisosteus platyrhincus. General and Comparative Endocrinology, 131(3), 365–371. https://doi.org/10.1016/S0016-6480(03)00036-4
Ozaki, Y., Higuchi, M., Miura, C., Yamaguchi, S., Tozawa, Y., & Miura, T. (2006). Roles of 11beta-hydroxysteroid dehydrogenase in fish spermatogenesis. Endocrinology, 147(11), 5139-5146. https://doi.org/10.1210/en.2006-0391
Pereira, T.S., Boscolo, C.N., Silva, D.G., Batlouni, S.R., Schlenk, D., & Almeida, E.A. (2015). Anti-androgenic activities of diuron and its metabolites in male Nile tilapia (Oreochromis niloticus). Aquatic Toxicology, 164, 10-15. https://doi.org/10.1016/j.aquatox.2015.04.013
Reyes, J.A., Vidal‐Dorsch, D.E., Schlenk, D., Bay, S.M., Armstrong, J.L., Gully, J.R., Cash, C., Baker, M., Stebbins, T.D., Hardiman, G. & Kelley, K.M. (2012). Evaluation of reproductive endocrine status in hornyhead turbot sampled from southern California’s urbanized costal environments. Environmental Toxicology and Chemistry, 31(12), 2689-2700. https://doi.org/10.1002/etc.2008
Runnalls, T.J., Hala, D.N., & Sumpter, J.P. (2007). Preliminary studies into the effects of the human pharmaceutical Clofibric acid on sperm parameters in adult Fathead minnow. Aquatic Toxicology, 84(1), 111-118. https://doi.org/10.1016/j.aquatox.2007.06.005
Sakai, N., Ueda, H., Suzuki, N., & Nagahama, Y. (1989). Steroid production by amago salmon (Oncorhynchus rhodurus) testes at different development stages. General and Comparative Endocrinology, 75(2), 231-240. DOI: 10.1016/0016-6480(89)90075-0
Sales, C.F., Barbosa Pinheiro, A.P., Ribeiro, Y.M., Weber, A.A., Paes-Leme, F.O., Luz, R.K., Bazzoli, N., Rizzo, E., & Melo, R.M.C. (2020). Effects of starvation and refeeding cycles on spermatogenesis and sex steroids in the Nile tilapia Oreochromis niloticus. Molecular and Cellular Endocrinology, 500, 110643. https://doi.org/10.1016/j.mce.2019.110643
Schiavone, R., Zilli, L., Storelli, C., & Vilella, S. (2011). Changes in hormonal profile, gonads and sperm quality of Argyrosomus regius (Pices, Scianidae) during the first sexual differentiation and maturation. Theriogenology, 77(5), 888-898. https://doi.org/10.1016/j.theriogenology.2011.09.014
Scott, A.P., Bye, V.J., Baynes, S.M., & Springate, J.R.C. (1980). Seasonal variations in plasma concentrations of 11‐ketotestosterone and testosterone in male rainbow trout, Salmo gairdnerii Richardson. Journal of Fish Biology, 17(5), 495-505. https://doi.org/10.1111/j.1095-8649.1980.tb02781.x
Selvaraj, S., Ohga, H., Nyuji, M., Kitano, H., Nagano, N., Yamaguchi, A., & Matsuyama, M. (2013). Subcutaneous administration of Kiss1 pentadecapeptide accelerates spermatogenesis in prepubertal male chub mackerel (Scomber japonicus). Comparative Biochemistry and Physiology Part A: Molecular and Integrative Physiology, 166(2), 228-36. https://doi.org/10.1016/j.cbpa.2013.06.007
Shahi, N., Mallik, S.K., Pande, J., Das, P., & Singh, A.K. (2015). Spermatogenesis and related plasma androgen and progestin level in wild male golden mahseer, Tor putitora (Hamilton, 1822), during the spawning season. Fish Physiology and Biochemistry, 41(4), 909-920. https://doi.org/10.1007/s10695-015-0057-6
Shu, T., Zhai, G., Pradhan, A., Olsson, P.E., & Yin, Z. (2020). Zebrafish cyp17a1 knockout reveals that androgen-mediated signaling is important for male brain sex differentiation. General and Comparative Endocrinology, 295, 113490. https://doi.org/10.1016/j.ygcen.2020.113490
Singh, P.B. & Singh, V. (2008). Cypermethrin induced histological changes in gonadotrophic cells, liver, gonads, plasma levels of estradiol-17beta and 11-ketotestosterone, and sperm motility in Heteropneustes fossilis (Bloch). Chemosphere, 72(3), 422-431. https://doi.org/10.1016/j.chemosphere.2008.02.026
Sisneros, J.A., Forlano, P.M., Knapp, M., & Bass, A.H. (2004). Seasonal variation of steroid hormone levels in an intertidal-nesting fish, the vocal plainfin midshipman. General and Comparative Endocrinology, 136(1), 101-116. https://doi.org/10.1016/j.ygcen.2003.12.007
Takeo, J. & Yamashita, S. (2000). Rainbow trout androgen receptor-alpha fails to distinguish between any of the natural androgens tested in transactivation assay, not just 11-ketotestosterone and testosterone. General and Comparative Endocrinology, 117(2), 200-206. https://doi.org/10.1006/gcen.1999.7398
Tang, H., Chen, Y., Wang, L., Yin, Y., Li, G., Guo, Y., Liu, Y., Lin, H., Cheng, C.H.K., & Liu, X. (2018). Fertility impairment with defective spermatogenesis and steroidogenesis in male zebrafish lacking androgen receptor. Biology of Reproduction, 98(2), 227-238. https://doi.org/10.1093/biolre/iox165
Ueda, H., Nagahama, Y., Tashiro, F., & Crim, L.W. (1983). Some endocrine aspects of precocious sexual maturation in the amago salmon, Oncorhynchus rhodurus. Bulletin of the Japanese Society of Scientific Fisheries, 49(4), 587–596. DOI: 10.2331/suisan.49.587
Velasco-Santamaría, Y.M., Korsgaard, B., Madsen, S.S., & Bjerregaard, P. (2011). Bezafibrate, a lipid-lowering pharmaceutical, as a potential endocrine disruptor in male zebrafish (Danio rerio). Aquatic Toxicology, 105(1-2), 107-118. https://doi.org/10.1016/j.aquatox.2011.05.018
Weil, C., & Marcuzzi, O. (1990). Cultured pituitary cell GtH response to GnRH at different stages of rainbow trout spermatogenesis and influence of steroid hormones. General and Comparative Endocrinology, 79(3), 492-498. DOI: 10.1016/0016-6480(90)90080-6
Weltzien, F.A., Taranger, G.L., Karlsen, Ø., Norberg, B. (2002). Spermatogenesis and related plasma androgen levels in Atlantic halibut (Hippoglossus hippoglossus L.). Comparative Biochemistry and Physiology Part A: Molecular & Integrative Physiology, 132(3), 567-575. https://doi.org/10.1016/S1095-6433(02)00092-2
Xia, H., Zhong, C., Wu, X., Chen, J., Tao, B., Xia, X., Shi, M., Zhu, Z., Trudeau, V. L., & Hu, W. (2018). Mettl3 mutation disrupts gamete maturation and reduced fertility in zebrafish. Genetics, 208(2), 729-743. doi: 10.1534/genetics.117.300574
Yin, P., Li, Y.W., Chen, Q.L., & Liu, Z.H. (2017). Diethylstilbestrol, flutamide and their combination impaired the spermatogenesis of male adult zebrafish through disrupting HPG axis, meiosis and apoptosis. Aquatic Toxicology, 185, 129-137. https://doi.org/10.1016/j.aquatox.2017.02.013
Yin, P., Li, Y.W., Chen, Q.L., & Liu, Z.H. (2017). Diethylstilbestrol, flutamide and their combination impaired the spermatogenesis of male adult zebrafish through disrupting HPG axis, meiosis and apoptosis. Aquatic Toxicology, 185, 129-137. https://doi.org/10.1016/j.aquatox.2017.02.013
Zhang, Q., Ye, D., Wang, H., Wang, Y., Hu, W., Sun, Y. (2020). Zebrafish cyp11c1 Knockout Reveals the Roles of 11-ketotestosterone and Cortisol in Sexual Development and Reproduction. Endocrinology, 161(6). https://doi.org/10.1210/endocr/bqaa048
Zheng, Q., Xiao, H., Shi, H., Wang, T., Sun, L., Tao, W., Kocher, T.D., Li, M., & Wang, D. (2020). Loss of cyp11c1 causes delayed spermatogenesis due to the absence of 11-ketotestosterone. Journal of Endocrinology, 244(3), 487-499. https://doi.org/10.1530/JOE-19-0438
Zheng, Q., Xiao, H., Shi, H., Wang, T., Sun, L., Tao, W., Kocher, T.D., Li, M., & Wang, D. (2020). Loss of Cyp11c1 causes delayed spermatogenesis due to the absence of 11-ketotestosterone. Journal of Endocrinology, 244(3), 498-499. DOI: https://doi.org/10.1530/JOE-19-0438